UMP biosynthesis via de novo pathway in Halobacterium salinarum (strain ATCC 700922 / JCM 11081 / NRC-1) (Halobacterium halobium)

Class: Pyrimidine metabolism

Sub-pathway: (S)-dihydroorotate from bicarbonate
Step 1 of 3: Carbamoyl phosphate synthase small chain, gene carA (VNG_1815G), UniProt Q9HP42, EC 6.3.5.5
  hydrogencarbonate + L-glutamine + 2 ATP + H2O = carbamoyl phosphate + L-glutamate + 2 ADP + phosphate + 2 H(+) [RHEA:18633]
  L-glutamine + H2O = L-glutamate + NH4(+) [RHEA:15889]
  Evidence for the pathway: by sequence model
Step 1 of 3: Carbamoyl phosphate synthase large chain, gene carB (VNG_1814G), UniProt Q9HP43, EC 6.3.4.16, 6.3.5.5
  hydrogencarbonate + L-glutamine + 2 ATP + H2O = carbamoyl phosphate + L-glutamate + 2 ADP + phosphate + 2 H(+) [RHEA:18633]
  hydrogencarbonate + NH4(+) + 2 ATP = carbamoyl phosphate + 2 ADP + phosphate + 2 H(+) [RHEA:18029]
  Cofactors: Mg(2+), Mn(2+)
  Evidence for the pathway: by sequence model
Step 2 of 3: Aspartate carbamoyltransferase catalytic subunit, gene pyrB (VNG_6309G), UniProt Q9HHN4, EC 2.1.3.2
  carbamoyl phosphate + L-aspartate = N-carbamoyl-L-aspartate + phosphate + H(+) [RHEA:20013]
  Evidence for the pathway: by sequence model
Step 3 of 3: Dihydroorotase, gene pyrC (VNG_2533G), UniProt Q9HMH9, EC 3.5.2.3
  (S)-dihydroorotate + H2O = N-carbamoyl-L-aspartate + H(+) [RHEA:24296]
  Cofactors: Zn(2+)
  Function: Catalyzes the reversible cyclization of carbamoyl aspartate to dihydroorotate.
  Evidence for the pathway: by sequence model

Sub-pathway: orotate from (S)-dihydroorotate (quinone route)
Step 1 of 1: Dihydroorotate dehydrogenase (quinone), gene pyrD (VNG_2507G), UniProt Q9HMK2, EC 1.3.5.2
  (S)-dihydroorotate + a quinone = orotate + a quinol [RHEA:30187]
  Cofactors: FMN
  Location: Cell membrane; Peripheral membrane protein
  Evidence for the pathway: by sequence model

Sub-pathway: UMP from orotate
Step 1 of 2: Orotate phosphoribosyltransferase, gene pyrE (VNG_2118G), UniProt Q9HNG2, EC 2.4.2.10
  orotidine 5'-phosphate + diphosphate = orotate + 5-phospho-alpha-D-ribose 1-diphosphate [RHEA:10380]
  Cofactors: Mg(2+)
  Function: Catalyzes the transfer of a ribosyl phosphate group from 5-phosphoribose 1-diphosphate to orotate, leading to the formation of orotidine monophosphate (OMP).
  Evidence for the pathway: by sequence model
Step 2 of 2: Orotidine 5'-phosphate decarboxylase, gene pyrF (VNG_1673G), UniProt Q9P9M3, EC 4.1.1.23
  orotidine 5'-phosphate + H(+) = UMP + CO2 [RHEA:11596]
